Reaction: H2O + L-Methionyl-L-asparagine <-> NH3 + L-Methionyl-L-aspartate (SABIO-RK)

Saccharomyces cerevisiae: asparaginase (EC 3.5.1.1).
  - H2O + L-Methionyl-L-asparagine => NH3 + L-Methionyl-L-aspartate; rate law Michaelis-Menten; pH 7, 25 °C; Km(L-Methionyl-L-asparagine) 0.0002 M, Vmax 0.001533 mol s^-1 g^-1